Target: ODF2
Organism: Homo sapiens
Identifier: Q5BJF6
Protein name: Outer dense fiber protein 2

Regulation collected from pathway and interaction resources:
- CDK1 (Cyclin-dependent kinase 1) activates ODF2 [HPRD, NetworKIN, PhosphoSite, REACH, SIGNOR, Wang, iPTMnet, phosphoELM; PMID 17570479, 19386263, 27308323]
- MARK4 (MAP/microtubule affinity-regulating kinase 4) activates ODF2 [SIGNOR; PMID 23400999]
- Signalling regulators without a cited paper, each activates ODF2: PLK1 [Wang]
- E2F4 (Transcription factor E2F4) regulates transcription of ODF2 [ARACNe-GTEx, HTRIdb, PAZAR, ReMap, DoRothEA confidence B; PMID 17531812]
- ESR1 (Estrogen receptor) induces transcription of ODF2 [HOCOMOCO, HTRI, HTRIdb, DoRothEA confidence C; PMID 20034404]
- PAX6 (Paired box protein Pax-6) induces transcription of ODF2 [Pavlidis2021; PMID 25352170]
- hsa-miR-96 targets the mRNA of ODF2 [miRecords; PMID 19363479]
- Phosphorylation at Ser796 by CDK1 [PhosphoSite]
- Phosphorylation at Ser820 by CDK1 [REACH, SIGNOR; PMID 27308323, 19386263]
- Binding partners, no direction known: SNW1 [HINT, HuRI; PMID 35709258]

Intercellular roles and location: intracellular